A pathway in Homo sapiens.

Interactions (the order is not curated; it follows the arrows of the diagram):
1. (FGFR2, KDR, INSR, FGFR3, IGF1R, KIT, FGFR1, EPHA2, EGFR, CSF1R, FGFR4, FLT1, FLT4, NGFR, MET, PDGFRA, PDGFRB, TEK, FLT3, NTRK1, NTRK2) inhibits NF2 {P at Ser518}
2. NF2 {P at Ser518} inhibits PTK2
3. NF2 {P at Ser518} inhibits LIN28B
4. NF2 {P at Ser518} leads to STK3:STK4 (MST1) {P at Thr183}:SAV1 complex
5. NF2 {P at Ser518} leads to NF2 [nucleus] (dashed line)
6. LIN28B inhibits MIR98
7. MIR98 inhibits (MYC, NRAS, HRAS, KRAS)
8. STK3:STK4 (MST1) {P at Thr183}:SAV1 complex leads to LATS2 {P at Thr1041}:LATS1 {P at Thr1079} complex
9. LATS2 {P at Thr1041}:LATS1 {P at Thr1079} complex inhibits YAP1 {P at Thr83, P at Tyr407, P at Ser127}:WWTR1 {P at Ser89} complex
10. YAP1 {P at Thr83, P at Tyr407, P at Ser127}:WWTR1 {P at Ser89} complex leads to YAP1:WWTR1 complex (dashed line)
11. YAP1 {P at Thr83, P at Tyr407, P at Ser127}:WWTR1 {P at Ser89} complex binds (TEAD1, TEAD2, TEAD3, TEAD4) (inhibited by VGLL4 [nucleus])
12. YAP1 {P at Thr83, P at Tyr407, P at Ser127}:WWTR1 {P at Ser89} complex -> (CCND1, PLCB4, CTGF (CCN2), FOXM1) (transcription/translation)
13. NF2 [nucleus] inhibits DCAF1:CUL4A:DDB1:RBX1 complex
14. DCAF1:CUL4A:DDB1:RBX1 complex inhibits LATS2:LATS1 {Ub} complex
15. LATS2:LATS1 {Ub} complex inhibits YAP1 {P at Thr83, P at Tyr407, P at Ser127}:WWTR1 {P at Ser89} complex
16. (ITGA1, ITGA2, ITGA3, ITGA4, ITGA5, ITGA6, ITGA7, ITGA8, ITGA9, ITGA10, ITGA11, ITGAD, ITGAE, ITGAL, ITGAM, ITGAV, ITGA2B, ITGAX, ITGB1, ITGB2, ITGB3, ITGB4, ITGB5, ITGB6, ITGB7, ITGB8) binds PTK2
17. (CDH1, CDH10, CDH11, CDH12, CDH13, CDH15, CDH16, CDH17, CDH18, CDH19, CDH2, CDH20, CDH22, CDH24, CDH3, CDH4, CDH5, CDH6, CDH7, CDH8, CDH9) binds (CTNNB1, CTNNA1)
18. (CTNNB1, CTNNA1) leads to NF2 {P at Ser518}
19. CD44 <-> NF2 {P at Ser518} (dashed line)
20. NF2 RNA leads to NF2 {P at Ser518} (inhibited by microRNA; dashed line)
21. AMOT <-> NF2 {P at Ser518} (dashed line)
22. (PRKACA, PRKACB, PRKACG, PRKAR1A, PRKAR2A, PRKAR2B, PRKAR1B, PAK5, PAK3, PAK6, PAK4, PAK1, PAK2) inhibits NF2 {P at Ser518}
23. PPP1R14A inhibits PPP1R12A:PPP1CA:PPP1CB:PPP1CC complex
24. PPP1R12A:PPP1CA:PPP1CB:PPP1CC complex leads to NF2 {P at Ser518}
25. CXCL10 leads to LATS2 {P at Thr1041}:LATS1 {P at Thr1079} complex
26. AJUBA leads to LATS2 {P at Thr1041}:LATS1 {P at Thr1079} complex

Genes and proteins (120): CDH1, CDH10, CDH11, CDH12, CDH13, CDH15, CDH16, CDH17, CDH18, CDH19, CDH2, CDH20, CDH22, CDH24, CDH3, CDH4, CDH5, CDH6, CDH7, CDH8, CDH9, PRKACA, PRKACB, PRKACG, PRKAR1A, PRKAR2A, PRKAR2B, ITGA1, ITGA2, ITGA3, ITGA4, ITGA5, ITGA6, ITGA7, ITGA8, ITGA9, ITGA10, ITGA11, ITGAD, ITGAE, ITGAL, ITGAM, ITGAV, ITGA2B, ITGAX, ITGB1, ITGB2, ITGB3, ITGB4, ITGB5, ITGB6, ITGB7, ITGB8, PRKAR1B, LATS2, STK3, LATS1, NF2, MST1, TEAD1, YAP1, WWTR1, TEAD2, TEAD3, TEAD4, FGFR2, KDR, INSR, FGFR3, IGF1R, KIT, FGFR1, EPHA2, EGFR, CSF1R, FGFR4, FLT1, FLT4, NGFR, MET, PDGFRA, PDGFRB, TEK, FLT3, NTRK1, NTRK2, CXCL10, CD44, PAK5, SAV1, PAK3, PAK6, PPP1R14A, CTNNB1, CCND1, MYC, PTK2, PLCB4, AMOT, LIN28B, PAK4, CCN2, VGLL4, NRAS, HRAS, PPP1R12A, FOXM1, PAK1, AJUBA, PAK2, KRAS, CTNNA1, MIR98, PPP1CA, PPP1CB, PPP1CC, DCAF1, CUL4A, DDB1, RBX1

This is the pathway: Hippo-Merlin signaling dysregulation
Organism: Homo sapiens. WikiPathways WP4541.
Classified as: Hippo signaling pathway; disease pathway; altered Hippo signaling pathway; signaling pathway

The Hippo-Merlin(NF2) signaling pathway can become dysregulated at many points as observed in malignant mesothelioma cells. Extracellular signals via cadherin, CD44, integrin or RTKs, as well as various signaling pathway components, can affect NF2 tumor suppression. Direct alteration of merlin and LATS1/2 can also result in underphosphorylated (activated) YAP1(YY1AP1)/TAZ transcriptional coactivators, leading to the induction of pro-oncogene expression.
This pathway was created based on figure 1 from Sekido et al. Phosphorylation sites were added based on information from PhosphoSitePlus, www.phosphosite.org.

Diagram labels: Integrin; Cadherin; RTK; PKA; PAK; Degradation; Cytoplasmic retention; Nucleus; Pro-oncogenic genes
Notes on components:
- PAK5: PAK,PKAMerlin
- PAK3: PAK,PKAMerlin
- PAK6: PAK,PKAMerlin
- PAK4: PAK,PKAMerlin
- PAK1: PAK,PKAMerlin
- PAK2: PAK,PKAMerlin
References:
- Sekido Y (2018) Targeting the Hippo Pathway Is a New Potential Therapeutic Modality for Malignant Mesothelioma. Cancers (Basel). PMID 29565815